Nuclear inhibitor of protein phosphatase 1 (gene PPP1R8, UniProt Q28147, BMDBP00911)

Organism: Bos taurus
Type: enzyme
General function: Involved in DNA binding
Specific function: Inhibitor subunit of the major nuclear protein phosphatase-1 (PP-1). It has RNA-binding activity but does not cleave RNA and may target PP-1 to RNA-associated substrates. May also be involved in pre-mRNA splicing. Binds DNA and might act as a transcriptional repressor. Seems to be required for cell proliferation.

Associated metabolites:
L-Alanine